C15813 (cpd14549) in ModelSEED biochemistry

Synonyms: Thiamine biosynthesis intermediate 4

KEGG C15813

Formed in:
- ATP + C15810 <=> PPi + C15813 (rxn07291, EC 2.7.7.73)
Consumed in:
- C15812 + C15813 <=> C15814 (rxn07293)